A lipid-related gene of Macaca mulatta (LIPID MAPS Proteome Database).

KEGG pathways: Glycosylphosphatidylinositol(GPI)-anchor biosynthesis; Metabolic pathways
GO function: phosphatidylinositol N-acetylglucosaminyltransferase activity (IEA)
GO process: GPI anchor biosynthetic process (IEA)
GO component: glycosylphosphatidylinositol-N-acetylglucosaminyltransferase (GPI-GnT) complex (IEA); integral component of membrane (IEA)
Domains: N-acetylglucosaminyl transferase component

Name of this entry: PIGQ, phosphatidylinositol glycan anchor biosynthesis, class Q (Macaca mulatta).